Cocaine
Cavia, Comparative Toxicogenomics Database, MeSH D003042

Cocaine results in increased expression of mRNA:
- PDYN (PMID 11427339)

Cocaine affects the expression of mRNA:
- POMC (PMID 11427339)
